MNXR149708: (4-hydroxyphenyl)ethan-1-one,NADPH:oxygen oxidoreductase (ester-forming)

Reaction: H(+) + 4'-hydroxyacetophenone + O2 + NADPH = NADP(+) + 4-acetoxyphenol + H2O
Mass and charge balanced.
EC numbers: 1.14.13.84 (4-hydroxyacetophenone monooxygenase)

The same reaction in each source database:
- KEGG R06892 ((4-hydroxyphenyl)ethan-1-one,NADPH:oxygen oxidoreductase (ester-forming)): 4'-Hydroxyacetophenone + NADPH + H+ + Oxygen <=> 4-Hydroxyphenyl acetate + NADP+ + H2O
- MetaCyc RXN-13129: 4-hydroxyacetophenone + NADPH + dioxygen + H+ => 4-acetoxyphenol + NADP+ + H2O
- Rhea 22916: 4'-hydroxyacetophenone + NADPH + O2 + H(+) = 4-acetoxyphenol + NADP(+) + H2O
- SABIO-RK 9071: H+ + NADPH + O2 + 4'-Hydroxyacetophenone = H2O + NADP+ + 4-Hydroxyphenylacetate
- ModelSEED rxn39780 ((4-hydroxyphenyl)ethan-1-one,NADPH:oxygen oxidoreductase (ester-forming)): NADPH + O2 + H+ + 4'-Hydroxyacetophenone = H2O + NADP + 4-Hydroxyphenyl acetate
